# [2Fe-2S] iron-sulfur cluster biosynthesis (PWY-7250)

Organism: Pseudomonas aeruginosa PAO1
Source: PAMDB

## Proteins
Cysteine desulfurase (iscS, PA3814)

## Metabolites
ATP; ADP; phosphate; L-cysteine; L-alanine